1-deoxy-D-xylulose 5-phosphate biosynthesis in Erwinia tasmaniensis (strain DSM 17950 / CFBP 7177 / CIP 109463 / NCPPB 4357 / Et1/99)

Class: Metabolic intermediate biosynthesis

Sub-pathway: 1-deoxy-D-xylulose 5-phosphate from D-glyceraldehyde 3-phosphate and pyruvate
Step 1 of 1: 1-deoxy-D-xylulose-5-phosphate synthase, gene dxs (ETA_25270), UniProt B2VHS3, EC 2.2.1.7
  D-glyceraldehyde 3-phosphate + pyruvate + H(+) = 1-deoxy-D-xylulose 5-phosphate + CO2 [RHEA:12605]
  Cofactors: Mg(2+), thiamine diphosphate
  Evidence for the pathway: by sequence model
